A drug

Properties:
  Source: Cervus elaphus, Cervus nippon

Efficacy:
  Analeptic

This drug is Cervus male sex organ.
KEGG drug D09232

Classification:
  Risk category of Japanese OTC drugs > Second-class OTC drugs > Crude drugs > Cervus male sex organ
  Risk category of Japanese OTC drugs > Third-class OTC drugs > Crude drugs > Cervus male sex organ
  Crude drugs > Animals > Mammals

Comment:
  Cervidae Cervus male sex organ

Cross-references:
  PubChem: 96025912
